Schema of the intracellular pathway activated by physical exercise in skeletal muscle cells, showing protein synthesis (blue) and protein degradation pathway (pink)
Antioxidants in Sport Sarcopenia. Maria Michela Cesare, et al. Nutrients. 2020 Sep;12(9):2869. PMC7551250, F2

A schema of the intracellular pathway activated by physical exercise in skeletal muscle cells, showing protein synthesis (blue) and protein degradation pathway (pink). The solid line represents direct reaction; the broken line represents the intermediate pathway and products of reaction. Phosphoinositide 3-kinase (PI3), protein kinase B (Akt), mammalian target of the rapamycin (mTOR), mTOR complex 1 (mTORC1), Forkhead box protein O (FoxO) and phosphorylated forkhead box protein O (FoxO-P).
